Akt1: innate immunity interactions
Curated in InnateDB. Organism: Mus musculus.

- AKT1S1 interacts with Akt1 (physical association). coimmunoprecipitation, brain, PMID 14973226
- Akt1 interacts with Btbd10 (physical association). pull down, fibroblast, kidney, PMID 18160256; affinity chromatography technology, PMID 18160256
- Akt1 interacts with Mtor (physical association). anti bait coimmunoprecipitation, dendritic cell, bone marrow, PMID 17660512
- Akt1 interacts with Pawr (physical association). coimmunoprecipitation, embryonic fibroblast cell line, PMID 16209943
- Akt1 interacts with Prkcz (physical association). anti bait coimmunoprecipitation, peritoneal macrophage, PMID 17220321
- Akt1 interacts with Smad3 (physical association). coimmunoprecipitation, pro-B cell, peripheral blood, PMID 15104092
- Akt1 interacts with Tbk1 (physical association). anti bait coimmunoprecipitation, macrophage, ascites, PMID 21106850
- CDKN1B interacts with Akt1 (physical association). anti tag coimmunoprecipitation, kidney cell line, PMID 12042314
- CLIP3 interacts with Akt1 (physical association). anti tag coimmunoprecipitation, kidney cell line, PMID 19139280
- Ccdc88a interacts with Akt1 (physical association). two hybrid, PMID 15753085; anti tag coimmunoprecipitation, fibroblast, kidney, PMID 15753085; pull down, PMID 15753085; affinity chromatography technology, PMID 15753085
- Chuk interacts with Akt1 (physical association). anti bait coimmunoprecipitation, dendritic cell, bone marrow, PMID 17660512
- Clip3 interacts with Akt1 (physical association). coimmunoprecipitation, fibroblast, PMID 19139280; affinity chromatography technology, PMID 19139280
- Complex of 3 interactors (physical association). coimmunoprecipitation, fibroblast, PMID 16613850
- Ikbkb interacts with Akt1 (physical association). anti bait coimmunoprecipitation, dendritic cell, bone marrow, PMID 17660512
- Ikbkb physically interacts with Akt1 (physical interaction). coimmunoprecipitation, fibroblast, embryonic fibroblast cell line, PMID 10485711
- Ikbkg interacts with Akt1 (physical association). anti bait coimmunoprecipitation, dendritic cell, bone marrow, PMID 17660512
- MYD88 physically interacts with Akt1 (physical interaction). anti tag coimmunoprecipitation, kidney cell line, PMID 12906710
- Map3k5 interacts with Akt1 (physical association). coimmunoprecipitation, fibroblast, connective tissue, PMID 11154276; anti bait coimmunoprecipitation, PMID 11154276
- Phosphorylation of Akt1 by PHLPP1 (dephosphorylation reaction; PHLPP1 as enzyme, Akt1 as enzyme target). phosphatase assay, PMID 15808505
- Phosphorylation of XIAP by Akt1 (phosphorylation; XIAP as enzyme target, Akt1 as enzyme). protein kinase assay, PMID 14645242
- Stat1 interacts with Akt1 (physical association). anti bait coimmunoprecipitation, dendritic cell, bone marrow, PMID 17660512
- TCL1A interacts with Akt1 (physical association). anti tag coimmunoprecipitation, kidney cell line, PMID 10716693